Pathway figure: Comparisons of Underlying Mechanisms, Clinical Efficacy and Safety Between Anti-PD-1 and Anti-PD-L1 Immunotherapy: The State-of-the-Art Review and Future Perspectives
Paper: Comparisons of Underlying Mechanisms, Clinical Efficacy and Safety Between Anti-PD-1 and Anti-PD-L1 Immunotherapy: The State-of-the-Art Review and Future Perspectives. Yating Zhao, et al. Front Pharmacol. 2021;12:714483. PMC8293989, F1
Possible Homo sapiens genes, matched automatically to the figure's text: APC, CD80, CD86, CD28

Caption: PD-1 and PD-L1 Signaling Pathway ).
